Target: PABIR1
Organism: Homo sapiens
Identifier: Q96E09
Protein name: PPP2R1A-PPP2R2A-interacting phosphatase regulator 1

Regulation collected from pathway and interaction resources:
CHEK1 (Serine/threonine-protein kinase Chk1) inhibits PABIR1 [PhosphoSite, SIGNOR, iPTMnet; PMID 33108758]
Signalling regulators without a cited paper, each acts on PABIR1: CDK2 [HPRD, PhosphoSite, iPTMnet, phosphoELM]
hsa-miR-31 targets the mRNA of PABIR1 [miRecords; PMID 20980827]
hsa-miR-31* targets the mRNA of PABIR1 [miRecords; PMID 20980827]
Phosphorylation at Ser37 by CHEK1 [PhosphoSite, SIGNOR; PMID 33108758]
Phosphorylation at Ser143 by CDK2 [HPRD, PhosphoSite, phosphoELM]

Intercellular roles and location: intracellular